MNXR145167: (3S)-3-Hydroxyacyl-CoA:NAD+ oxidoreductase

Reaction: NADH (MNXM10) + 3-Oxoacyl-CoA (MNXM1105946) = a (3S)-3-hydroxyacyl-CoA (MNXM729189) + NAD(+) (MNXM8)
Not balanced or not checked.
Compounds:
- NADH (MNXM10; chebi:57945), C21H27N7O14P2, charge -2, SMILES NC(=O)C1=CN([C@@H]2O[C@H](COP(=O)([O-])OP(=O)([O-])OC[C@H]3O[C@@H](N4C=NC5=C4N=CN=C5N)[C@H](O)[C@@H]3O)[C@@H](O)[C@H]2O)C=CC1
- 3-Oxoacyl-CoA (MNXM1105946; seedM:cpd11637), C24H33N7O18P3S*, charge -4, SMILES [*]C(=O)CC(=O)SCCNC(=O)CCNC(=O)[C@H](O)C(C)(C)COP(=O)([O-])OP(=O)([O-])OC[C@H]1O[C@@H](N2C=NC3=C(N)N=CN=C32)[C@H](O)[C@@H]1OP(=O)([O-])[O-]
- a (3S)-3-hydroxyacyl-CoA (MNXM729189; chebi:57318), C24H35N7O18P3S*, charge -4, SMILES [*][C@H](O)CC(=O)SCCNC(=O)CCNC(=O)[C@H](O)C(C)(C)COP(=O)([O-])OP(=O)([O-])OC[C@H]1O[C@@H](N2C=NC3=C2N=CN=C3N)[C@H](O)[C@@H]1OP(=O)([O-])[O-]
- NAD(+) (MNXM8; chebi:57540), C21H26N7O14P2, charge -1, SMILES NC(=O)C1=CC=C[N+]([C@@H]2O[C@H](COP(=O)([O-])OP(=O)([O-])OC[C@H]3O[C@@H](N4C=NC5=C4N=CN=C5N)[C@H](O)[C@@H]3O)[C@@H](O)[C@H]2O)=C1
EC numbers: 1.1.1.-; 1.1.1.211 (long-chain-3-hydroxyacyl-CoA dehydrogenase); 1.1.1.35 (3-hydroxyacyl-CoA dehydrogenase)

The same reaction in each source database:
- ModelSEED rxn06037 ((3S)-3-Hydroxyacyl-CoA:NAD+ oxidoreductase; (3S)-3-hydroxyacyl-CoA:NAD+ oxidoreductase; R01778): NAD + (S)-3-Hydroxyacyl-CoA = NADH + H+ + 3-Oxoacyl-CoA
